Automatic matches of the figure's words to Homo sapiens gene names (unchecked): CRP, AVP, TRH, C2

Caption: The main brain-immune system pathways and feedback loops illustrating the interconnected effects of physical and emotional stress in health. Sympathetic nervous system (SNS) activation facilitates immune cell activity and systemic immune responses, while the parasympathetic nervous system (PNS) and the hypothalamic-pituitary-adrenal (HPA) axis generally inhibit inflammatory responses. In a well-regulated system, cortisol provides negative feedback to the HPA axis. Chronic activation of the stress response systems can lead to excessive immune cell activity and promote system inflammation due to the reduced activity of cholinergic anti-inflammatory pathway and development of glucocorticoid insensitivity. Cytokines regulate autonomic nervous system function and the HPA axis as well as induce sickness behaviors. The brain receives information about systemic inflammation levels via the afferent vagal nerve and “leaky” portions of the blood brain barrier especially near the circumventricular organs and these messages influence cytokine production within the brain. Often elevated systemic inflammation increases glia production of cytokines. CRP, C-reactive protein; AVP, arginine vasopressin; TRH, thyrotropin-releasing hormone; GnRH, gonadotrophin-releasing hormone; LH, luteinizing hormone; FSH, follicle stimulating hormone; TSH, thyroid stimulating hormone; PAMP, pathogen-associated molecular pattern; TLR, toll-like receptor; LC, locus coeruleus; C1 & C2, adrenergic cell groups in brainstem; A1& A2, noradrenergic cell groups in brainstem; T4, tetraiodothyronine; T3, triioidothyronine; DHEA, dehydroepiandrosterone; SNS, sympathetic nervous system; PNS, parasympathetic nervous system; BM, bone marrow; LN, lymph node; T, thymus; L, lymphocytes; S, spleen. Dashed lines represent feedback on the brain. In the periphery, solid lines indicate activation, whereas dotted lines represent inhibition.
Paper: Inflammation–Nature's Way to Efficiently Respond to All Types of Challenges: Implications for Understanding and Managing “the Epidemic” of Chronic Diseases. Jeanette M. Bennett, et al. Front Med (Lausanne). 2018;5:316. PMC6277637, F3
Pathway figure: Main brain-immune system pathways and feedback loops illustrating the interconnected effects of physical and emotional stress in health
